Relations of Homo sapiens NT5DC4 in Comparative Toxicogenomics Database, through Pathway Commons

NT5DC4 is affected by 3,4-dichloroaniline [PMID 24172598]; N(alpha)-methyl-L-tryptophan [PMID 31054353]; Resveratrol [PMID 23557933]; all-trans-retinoic acid [PMID 33167477]; birabresib [PMID 35486664]; diuron [PMID 24172598]; formaldehyde [PMID 23649840]; iron dichloride [PMID 35984750]; methyl methanesulfonate [PMID 23649840]; silicon dioxide [PMID 34973136].